Asebogenin
KEGG compound C09471
Also called: Phloretin 4'-methyl ether

Properties
Formula: C16H16O5
Exact mass: 288.0998
Mol weight: 288.29

Classification
Lipids > PK  Polyketides > PK12 Flavonoids > PK1212 Chalcones and dihydrochalcones
Phytochemical compounds > Flavonoids > Flavonoids > Dihydrochalcones

Cross-references
CAS: 520-42-3
PubChem: 11662
LIPIDMAPS: LMPK12120545
KNApSAcK: C00000940
NIKKAJI: J367.549A
